ly6 plaur
Organism: Homo sapiens
Source: OmniPath, functional category of intercellular communication
Parent category: adhesion

Members (5):
CD177, LY6K, LYPD3, SPACA4, TEX101